Organism: Mus musculus
Source: CORUM 5.0

Subunits:
1. Tnf
2. Tnfrsf1a

Complex: Tnf-Tnfrsf1a complex